Reaction: pheophytin a (MNXM1363632) + H2O (WATER) = phytol (MNXM2712) + Pheophorbide a (MNXM741384)
Not balanced or not checked.

The same reaction in each source database:
- BiGG: H+ + Pheophorbide a + Phytol = H2O H2O + Pheophytin a

Names: Pheophytin pheophorbide hydrolase

Source identifiers: BiGG PHEOASE
MetaNetX MNXR160656
